FAU: pathway-derived functional interactions
Reactome functional interaction network. Organism: Homo sapiens.

FAU acts on [catalysis, same complex, shared input] EEF1A1, EIF2S1, EIF2S2, EIF2S3.
FAU acts on and is acted on by [catalysis, same complex, shared input] RPL10, RPL10A, RPL11, RPL12, RPL13, RPL13A, RPL14, RPL15, RPL17, RPL18, RPL18A, RPL19, RPL21, RPL22, RPL23, RPL23A, RPL24, RPL26, RPL27, RPL27A, RPL28, RPL29, RPL3, RPL30, RPL31, RPL32, RPL34, RPL35, RPL35A, RPL36, RPL36A, RPL37, RPL37A, RPL38, RPL39, RPL4, RPL41, RPL5, RPL6, RPL7, RPL7A, RPL8, RPL9, RPLP0, RPLP1, RPLP2, RPS10, RPS11, RPS12, RPS13, RPS14, RPS15, RPS15A, RPS16, RPS17, RPS18, RPS19, RPS2, RPS20, RPS21, RPS23, RPS24, RPS25, RPS26, RPS27, RPS27A, RPS28, RPS29, RPS3, RPS3A, RPS4X, RPS4Y1, RPS5, RPS6, RPS7, RPS8, RPS9, RPSA, UBA52.
FAU is acted on by [activation, same complex, shared input] CSNK1D, CSNK1E.
FAU is acted on by [activation, shared input] EIF5.
FAU is acted on by [activation] BUD23, DNAJC3, GRSF1.
FAU is acted on by [catalysis, same complex, shared input] NOB1, SECISBP2.
FAU is acted on by [catalysis] SEC11A, SEC11C, SPCS1, SPCS2, SPCS3.
FAU is functionally linked, without direction, to [same complex, shared input] CASC3, DDOST, EEFSEC, EIF1AX, EIF3A, EIF3B, EIF3C, EIF3D, EIF3E, EIF3F, EIF3G, EIF3H, EIF3I, EIF3J, EIF3K, EIF3L, EIF3M, EIF4A1, EIF4A2, EIF4A3, EIF4B, EIF4E, EIF4G1, EIF4H, EIF5B, ETF1, GSPT1, GSPT2, IMPACT, MAGOH, MAGOHB, NCBP1, NCBP2, PABPC1, PPP2CA, PPP2R1A, PPP2R2A, RBM8A, RNPS1, RPN1, RPN2, SEC61B, SEC61G, SMG1, SMG5, SMG6, SMG7, SMG8, SMG9, SRP14, SRP19, SRP54, SRP68, SRP72, SRP9, SRPRA, SRPRB, SSR1, SSR2, SSR3, SSR4, TRAM1, UPF1, UPF2, UPF3A, UPF3B.
FAU is functionally linked, without direction, to [same complex] BYSL, EIF2AK4, GCN1, LTV1, PNO1, RIOK1, RIOK2, RPP14, RPP21, RPP25, RPP30, RPP38, RPP40, TSR1.
FAU is functionally linked, without direction, to [shared input] DCP1A, EEF2, PNRC2, RIOK3.